RasGAP-AURKA-survivin complex
Homo sapiens, CORUM

The authors define this ternary complex by several protein-protein interactions. RasGAP binds to the kinase domain of Aurora and this interaction inhibits the kinase activity of AURKA and AURKB.

Functions: mitotic cell cycle; regulation of cell cycle
Cell line: HeLa cells
Purification: coimmunoprecipitation; pull down
Reference: PMID 11976319

Subunits (3):
- BIRC5 (baculoviral IAP repeat containing 5): Baculoviral IAP repeat-containing protein 5
- RASA1 (RAS p21 protein activator 1): Ras GTPase-activating protein 1
- AURKA (aurora kinase A): Aurora kinase A
